# MAPRE1
Organism: Homo sapiens

Complexes listed under this subunit:
DST x4, MAPRE1 x4 [PDB, hu.MAP2; PDB:3gjo]
MAPRE1 x2 [PDB; PDB:5jvu, PDB:1yig, PDB:6pfp, PDB:1wu9, PDB:6pf2, PDB:5jvr, PDB:2qjz, PDB:4xa6]